Relations of Homo sapiens B3GLCT in KEGG, through Pathway Commons
These relations were computed from reaction records, so a cited paper may support only one of the underlying steps.

B3GLCT catalyses a step that follows the step catalysed by A4GALT; ABO; ALG13; ALG14; ALG5; B3GALNT1; B3GALT1; B3GALT2; B3GALT4; B3GALT5; B3GALT6; B3GAT2; B3GNT3; B3GNT5; B3GNT6; B4GALNT1; B4GALT1; B4GALT2; B4GALT4; B4GALT5; B4GALT7; B4GAT1; C1GALT1; CHPF2; CHSY1.
B3GLCT catalyses a step that follows the step catalysed by CSGALNACT2; DPM2; EXT1; EXTL1; EXTL3; GALNT4; GBGT1; GCNT1; GCNT2; GCNT3; GCNT4; MGAT1; MGAT2; MGAT3; MGAT4B; MGAT4C; MGAT5; PIGA; PIGC; PIGH; PIGP; PIGQ; PIGY; XYLT1; XYLT2.
B3GLCT catalyses a step that precedes the step catalysed by A4GALT; ABO; ALG13; ALG14; ALG5; B3GALNT1; B3GALT4; B3GALT5; B3GNT6; B4GALNT1; C1GALT1; CHPF2; CHSY1; CSGALNACT2; DPM2; EXT1; EXTL1; EXTL3; GALNT4; GBGT1; GCNT1; GCNT3; GCNT4; MGAT1; MGAT2.
B3GLCT catalyses a step that precedes the step catalysed by MGAT3; MGAT4B; MGAT4C; MGAT5; PIGA; PIGC; PIGH; PIGP; PIGQ; PIGY.